SREBF2 (sterol regulatory element binding transcription factor 2)
Homo sapiens, OmniPath curated transcription factor targets

Targets, with the resources that list them (82):
- TMT1A (thiol methyltransferase 1A): ENCODE-proximal
- BRMS1L (BRMS1 like transcriptional repressor): ENCODE-proximal
- POLR3E (RNA polymerase III subunit E): DoRothEA, ENCODE-proximal, ReMap
- PPARG (peroxisome proliferator activated receptor gamma): CollecTRI, DoRothEA, ExTRI, GEREDB, NTNU.Curated, TRRUST; PMID 10409739
- FABP6 (fatty acid binding protein 6): CollecTRI, DoRothEA, JASPAR, TRRUST; PMID 11684682
- PNN (pinin, desmosome associated protein): ENCODE-proximal
- MTRNR2L1 (MT-RNR2 like 1 (pseudogene)): ENCODE-proximal
- FANK1 (fibronectin type III and ankyrin repeat domains 1): ENCODE-proximal
- LIPC (lipase C, hepatic type): CollecTRI, DoRothEA, HOCOMOCO, NTNU.Curated, TRRUST; PMID 15721010, 22253973
- PABPN1 (poly(A) binding protein nuclear 1): ENCODE-proximal
- ABCA1 (ATP binding cassette subfamily A member 1): ARACNe-GTEx, CollecTRI, DoRothEA, ExTRI, HOCOMOCO, NTNU.Curated, TFactS, TRRUST; PMID 15358760, 15922656, 16901265, 17526932
- PON2 (paraoxonase 2): CollecTRI, DoRothEA, ExTRI, NTNU.Curated, SIGNOR, TRRUST; PMID 19497963
- FAS (Fas cell surface death receptor): CollecTRI, DoRothEA, TRRUST; PMID 9300785
- SNX5 (sorting nexin 5): ENCODE-proximal
- ACSS2 (acyl-CoA synthetase short chain family member 2): ARACNe-GTEx, CollecTRI, DoRothEA, ENCODE-proximal, ReMap, TFactS; PMID 11435428
- HNF4A (hepatocyte nuclear factor 4 alpha): CollecTRI, DoRothEA, ExTRI, NTNU.Curated, TRRUST; PMID 19179483
- AJUBA (ajuba LIM protein): ENCODE-proximal
- SRP54 (signal recognition particle 54): ENCODE-proximal
- NFKBIA (NFKB inhibitor alpha): ENCODE-proximal
- SND1 (staphylococcal nuclease and tudor domain containing 1): CollecTRI, SIGNOR; PMID 29296233
- TINF2 (TERF1 interacting nuclear factor 2): ENCODE-proximal
- PON1 (paraoxonase 1): CollecTRI, DoRothEA, DoRothEA-A, ExTRI, HTRI, HTRIdb, NTNU.Curated, SIGNOR, TRRUST; PMID 20728021
- ANG (angiogenin): DoRothEA, ENCODE-proximal, ReMap
- CLCN6 (Cl-/H+ antiporter 6): ENCODE-proximal
- MTHFR (methylenetetrahydrofolate reductase): ENCODE-proximal
- RBM39 (RNA binding motif protein 39): ENCODE-proximal
- DCAF11 (DDB1 and CUL4 associated factor 11): ENCODE-proximal
- CASP7 (caspase 7): CollecTRI, DoRothEA, HTRI, HTRIdb; PMID 19323650
- RNASE4 (ribonuclease A family member 4): DoRothEA, ENCODE-proximal, ReMap
- ZNF595 (zinc finger protein 595): ENCODE-proximal
- MMAB (metabolism of cobalamin associated B): ENCODE-proximal
- EMC9 (ER membrane protein complex subunit 9): ENCODE-proximal
- HMGCR (3-hydroxy-3-methylglutaryl-CoA reductase): ARACNe-GTEx, CollecTRI, DoRothEA, DoRothEA-A, ENCODE-proximal, ExTRI, GEREDB, NTNU.Curated, SIGNOR, TRRUST; PMID 17448444, 18413311, 19288057, 20936497, 21944868, 31848472
- ABCG5 (ATP binding cassette subfamily G member 5): CollecTRI, DoRothEA, SIGNOR, TRRUST; PMID 21123766
- MVD (mevalonate diphosphate decarboxylase): ARACNe-GTEx, DoRothEA, ENCODE-proximal, ReMap
- AP4S1 (adaptor related protein complex 4 subunit sigma 1): ENCODE-proximal
- NGDN (neuroguidin): ENCODE-proximal
- STARD4 (StAR related lipid transfer domain containing 4): ARACNe-GTEx, CollecTRI, DoRothEA, ENCODE-proximal, TFactS; PMID 15760897
- DHRS2 (dehydrogenase/reductase 2): ENCODE-proximal
- WDR37 (WD repeat domain 37): ENCODE-proximal
- STRN3 (striatin 3): ENCODE-proximal
- ZNF219 (zinc finger protein 219): ENCODE-proximal
- GMPR2 (guanosine monophosphate reductase 2): ENCODE-proximal
- GGT7 (gamma-glutamyltransferase 7): ENCODE-proximal
- NPC1L1 (NPC1 like intracellular cholesterol transporter 1): CollecTRI, DoRothEA, DoRothEA-A, ExTRI, HTRI, HTRIdb, NTNU.Curated, SIGNOR, TFactS, TRRUST; PMID 18080173, 20460578, 20953676, 21123766, 21527728
- ZNF718 (zinc finger protein 718): ENCODE-proximal
- CYP51A1 (cytochrome P450 family 51 subfamily A member 1): CollecTRI, ENCODE-proximal, ExTRI, NTNU.Curated; PMID 24353279
- LDLR (low density lipoprotein receptor): ARACNe-GTEx, CollecTRI, DoRothEA, DoRothEA-A, ENCODE-proximal, ExTRI, GEREDB, JASPAR, NTNU.Curated, ReMap, SIGNOR, TFactS, TRRUST; PMID 10455139, 11149418, 11234460, 12149270, 12177166, 15358760, 15486308, 16697011 and 9 more
- MTTP (microsomal triglyceride transfer protein): CollecTRI, DoRothEA, DoRothEA-A, HTRI, HTRIdb, TFactS, TRRUST; PMID 10455139
- FASN (fatty acid synthase): ARACNe-GTEx, CollecTRI, DoRothEA, ENCODE-proximal, HOCOMOCO, JASPAR, NTNU.Curated, ReMap, TFactS; PMID 12177166, 16007182, 18413311
- LRP1B (LDL receptor related protein 1B): CollecTRI, DoRothEA, HTRI, HTRIdb; PMID 16697011
- SREBF2 (sterol regulatory element binding transcription factor 2): CollecTRI, DoRothEA, ENCODE-proximal, HOCOMOCO, JASPAR, TFactS; PMID 8900111
- PRSS8 (serine protease 8): CollecTRI, DoRothEA, ExTRI, GEREDB, NTNU.Curated, TRRUST; PMID 16541421, 16806080
- TRAPPC6B (trafficking protein particle complex subunit 6B): ENCODE-proximal
- PANK3 (pantothenate kinase 3): ENCODE-proximal
- SC5D (sterol-C5-desaturase): ENCODE-proximal
- ABCG8 (ATP binding cassette subfamily G member 8): CollecTRI, DoRothEA, SIGNOR, TRRUST; PMID 21123766
- PMF1 (polyamine modulated factor 1): ENCODE-proximal
- FDFT1 (farnesyl-diphosphate farnesyltransferase 1): ARACNe-GTEx, CollecTRI, DoRothEA, ENCODE-proximal, ExTRI, NTNU.Curated, TFactS, TRRUST; PMID 11008488, 11111077, 18413311, 9575211
- MVK (mevalonate kinase): CollecTRI, ENCODE-proximal, TFactS; PMID 17300749
- ACOT7 (acyl-CoA thioesterase 7): CollecTRI, DoRothEA, DoRothEA-A, ExTRI, GEREDB, HTRI, HTRIdb, NTNU.Curated, ReMap, TRRUST; PMID 16335799
- PKLR (pyruvate kinase L/R): ENCODE-proximal
- FDPS (farnesyl diphosphate synthase): ARACNe-GTEx, CollecTRI, DoRothEA, ENCODE-proximal, ExTRI, GEREDB, NTNU.Curated, ReMap, TFactS, TRRUST; PMID 12177166, 20450493
- PSMA6 (proteasome 20S subunit alpha 6): ENCODE-proximal
- MSMO1 (methylsterol monooxygenase 1): ENCODE-proximal
- HMGCS1 (3-hydroxy-3-methylglutaryl-CoA synthase 1): CollecTRI, ENCODE-proximal, ExTRI, NTNU.Curated, TFactS; PMID 12177166, 23709690
- PCSK9 (proprotein convertase subtilisin/kexin type 9): ARACNe-GTEx, CollecTRI, DoRothEA, DoRothEA-A, ENCODE-proximal, ExTRI, NTNU.Curated, SIGNOR, TRRUST; PMID 17448444, 17921436, 21123766, 22288532
- MRPS15 (mitochondrial ribosomal protein S15): ENCODE-proximal
- SELENOI (selenoprotein I): ENCODE-proximal
- RBCK1 (RANBP2-type and C3HC4-type zinc finger containing 1): ENCODE-proximal
- MGME1 (mitochondrial genome maintenance exonuclease 1): ENCODE-proximal
- NBPF1 (NBPF member 1): ENCODE-proximal
- SCD (stearoyl-CoA desaturase): ENCODE-proximal
- ACAT2 (acetyl-CoA acetyltransferase 2): ENCODE-proximal
- ADGRF3 (adhesion G protein-coupled receptor F3): ENCODE-proximal
- SQLE (squalene epoxidase): ARACNe-GTEx, CollecTRI, DoRothEA, DoRothEA-A, ENCODE-proximal, ExTRI, NTNU.Curated, SIGNOR, TFactS; PMID 12083769, 17027328, 31848472
- PIP4P1 (phosphatidylinositol-4,5-bisphosphate 4-phosphatase 1): ENCODE-proximal
- ANKRD30BL (ankyrin repeat domain 30B like): ENCODE-proximal
- IDI1 (isopentenyl-diphosphate delta isomerase 1): ENCODE-proximal
- IDH1 (isocitrate dehydrogenase (NADP(+)) 1): CollecTRI, ExTRI, NTNU.Curated, SIGNOR; PMID 12923220
- LRP1 (LDL receptor related protein 1): CollecTRI, DoRothEA, DoRothEA-A, ExTRI, GEREDB, HTRI, HTRIdb, NTNU.Curated, ReMap, SIGNOR, TFactS, TRRUST; PMID 16697011, 20980003, 24529141
- PRMT5 (protein arginine methyltransferase 5): ENCODE-proximal
